Organism: Mus musculus

Ligands in cell-cell communication lists:
Ptprc (Receptor-type tyrosine-protein phosphatase C): listed by Baccin 2020, CellChatDB v2, ConnectomeDB2025, NicheNet v1, OmniPath ligrecextra; CD45 signalling; cell-cell contact; membrane ligand; curators' verdict: correct; PMID 12115612, 7537381, 15240561, 10648410, 16408005
St6gal1 (Beta-galactoside alpha-2,6-sialyltransferase 1): listed by CellTalkDB, ConnectomeDB2025, LIANA mouse consensus; inferred from the human pair; PMID 1717156
Hp (Haptoglobin): listed by ConnectomeDB2025, LIANA mouse consensus; inferred from the human pair; PMID 7706301
Ptpn6 (Tyrosine-protein phosphatase non-receptor type 6): listed by CellTalkDB; PMID 7618087

Receptor: Cd22
Protein name: B-cell receptor CD22